Relations of Homo sapiens HSPA1B in Comparative Toxicogenomics Database, through Pathway Commons
Pathway Commons computed the links between genes from records about chemicals. Many just mean that two genes share a chemical or a treatment in the cited papers.

HSPA1B changes the state of A1BG [PMID 16513158, 23896426]; A2M [PMID 16513158, 23896426]; ADRB2 [PMID 11752207, 16513158, 16567806]; AGT [PMID 16513158, 23896426]; AHSG [PMID 16513158, 23896426]; ALB [PMID 16513158, 17034863, 23896426]; ALDOA [PMID 14534351, 16513158]; ALG2 [PMID 16513158, 18997320]; AMBP [PMID 16513158, 23896426]; APCS [PMID 16513158, 23896426]; APLP1 [PMID 16513158, 24855651]; APLP2 [PMID 16513158, 24855651]; APOA1 [PMID 16513158, 23896426]; APOA2 [PMID 16513158, 23896426]; APOA4 [PMID 16513158, 23896426]; APOB [PMID 16513158, 23896426]; APOE [PMID 16513158, 23896426]; APOL1 [PMID 16513158, 23896426]; APP [PMID 15699049, 16266835, 16325427, 16404590, 16513158, 16648635 and 4 more]; ARNT [PMID 11739637, 16513158]; ASPA [PMID 16513158, 17027983, 17194761]; ATXN3 [PMID 16513158, 17300980]; BDKRB1 [PMID 11880373, 16513158]; BID [PMID 16513158, 16606632]; C1QB [PMID 16513158, 23896426].
HSPA1B changes the state of C1QC [PMID 16513158, 23896426]; C1R [PMID 16513158, 23896426]; C1S [PMID 16513158, 23896426]; C3 [PMID 16513158, 23896426]; C4B [PMID 16513158, 23896426]; C4BPA [PMID 16513158, 23896426]; C4BPB [PMID 16513158, 23896426]; C5 [PMID 16513158, 23896426]; C6 [PMID 16513158, 23896426]; C8A [PMID 16513158, 23896426]; C8B [PMID 16513158, 23896426]; C8G [PMID 16513158, 23896426]; CASP3 [PMID 16472982, 16513158, 16799065, 19887557, 29115570]; CASP9 [PMID 16513158, 29115570]; CCS [PMID 15736924, 16513158]; CDH1 [PMID 16513158, 16844947]; CFB [PMID 16513158, 23896426]; CFH [PMID 16513158, 23896426]; CFI [PMID 16513158, 23896426]; CLU [PMID 16513158, 23896426]; CP [PMID 16513158, 23896426]; CPN1 [PMID 16513158, 23896426]; CPN2 [PMID 16513158, 23896426]; CSNK2A1 [PMID 16513158, 22317921]; CTNNB1 [PMID 16513158, 16844947].
HSPA1B changes the state of CXCL8 [PMID 16513158, 16606632, 30635848]; DCD [PMID 16513158, 23896426]; DSP [PMID 16513158, 23896426]; EEF1A1 [PMID 14534351, 16513158]; ENO1 [PMID 14534351, 16513158]; ESR1 [PMID 14640689, 16513158]; F12 [PMID 16513158, 23896426]; F13B [PMID 16513158, 23896426]; F2 [PMID 16513158, 23896426]; FCN3 [PMID 16513158, 23896426]; FGA [PMID 16513158, 23896426]; FN1 [PMID 16513158, 23896426]; GAPDH [PMID 14534351, 16513158]; GCLC [PMID 16513158]; GH1 [PMID 12915731, 16513158]; GLRA1 [PMID 16513158, 16842826]; GSN [PMID 16513158, 23896426]; HBA1 [PMID 16513158, 23896426]; HBA2 [PMID 16513158, 23896426]; HBB [PMID 16513158, 23896426]; HBEGF [PMID 12972402, 16513158]; HDAC1 [PMID 16439135, 16513158]; HDAC4 [PMID 16439135, 16513158]; HDAC8 [PMID 16513158, 16681389]; HIF1A [PMID 11739637, 16513158].
HSPA1B changes the state of HMOX1 [PMID 16513158, 17244614]; HP [PMID 16513158, 23896426]; HPR [PMID 16513158, 23896426]; HPX [PMID 16513158, 23896426]; HRG [PMID 16513158, 23896426]; HRNR [PMID 16513158, 23896426]; HSF1 [PMID 11095969, 11747420, 16460681, 16513158, 17244614, 19229036 and 2 more]; HSPA1A [PMID 16460681, 16513158, 17244614]; ICAM1 [PMID 16513158, 16606632]; IFNG [PMID 16513158, 17150331]; IGF1 [PMID 9648927, 16513158]; IGF1R [PMID 9648927, 16513158]; IGF2 [PMID 9648927, 16513158]; IGFALS [PMID 16513158, 23896426]; IGH [PMID 16513158, 23896426]; IGHA1 [PMID 16513158, 23896426]; IGHG1 [PMID 16513158, 23896426]; IGHG4 [PMID 16513158, 23896426]; IGHM [PMID 16513158, 23896426]; IGK [PMID 16513158, 23896426]; IGKV1-17 [PMID 16513158, 23896426]; IGKV3-20 [PMID 16513158, 23896426]; IGKV3D-15 [PMID 16513158, 23896426]; IGL [PMID 16513158, 23896426]; IGLV3-21 [PMID 16513158, 23896426].
HSPA1B changes the state of IKBKB [PMID 16513158, 17029595]; IL10 [PMID 16513158, 17150331]; IL1B [PMID 2107032, 8980878, 9368606, 16513158]; IL3 [PMID 1530641, 16513158]; IL6 [PMID 16513158, 16606632]; IL6ST [PMID 16513158, 16606632]; INS [PMID 16362452, 16513158, 16969698]; ITIH1 [PMID 16513158, 23896426]; ITIH2 [PMID 16513158, 23896426]; ITIH3 [PMID 16513158, 23896426]; ITIH4 [PMID 16513158, 23896426]; JCHAIN [PMID 16513158, 23896426]; JUP [PMID 16513158, 23896426]; KLK3 [PMID 16513158, 17253189]; KLKB1 [PMID 16513158, 23896426]; KNG1 [PMID 16513158, 23896426]; KRT1 [PMID 16513158, 23896426]; KRT10 [PMID 16513158, 23896426]; KRT14 [PMID 16513158, 23896426]; KRT16 [PMID 16513158, 23896426]; KRT2 [PMID 16513158, 23896426]; KRT5 [PMID 16513158, 23896426]; KRT6A [PMID 16513158, 23896426]; KRT9 [PMID 16513158, 23896426]; LATS1 [PMID 16513158, 35027733].
HSPA1B changes the state of LATS2 [PMID 16513158, 35027733]; LBP [PMID 16513158, 23896426]; MDM2 [PMID 16513158, 16965791]; MDM4 [PMID 16513158, 16965791]; MGMT [PMID 12549918, 12974631, 16513158]; MID1 [PMID 16513158, 16529770]; MMP3 [PMID 12972402, 16513158]; MMP9 [PMID 16513158, 16606632, 17137715]; MT1A [PMID 10548558, 16513158, 20329713, 22242602]; MT2A [PMID 1459136, 11087412, 15698955, 16460681, 16513158, 17224279 and 1 more]; MT3 [PMID 11087412, 11994011, 12081484, 12220637, 12405537, 12911326 and 8 more]; MTF1 [PMID 1459136, 16460681, 16513158, 21883094]; NFKBIA [PMID 16513158, 17029595]; NME1 [PMID 14534351, 16513158]; ORM2 [PMID 16513158, 23896426]; P4HB [PMID 14534351, 16513158]; PARP1 [PMID 15966574, 16472982, 16513158, 16799065, 23377617, 24275069 and 5 more]; PDIA3 [PMID 14534351, 16513158]; PGLYRP2 [PMID 14506276, 16513158, 23896426]; PLG [PMID 16513158, 23896426]; PON1 [PMID 16513158, 23896426]; PRDX1 [PMID 14534351, 16513158]; PRLR [PMID 12915731, 16513158]; PSPH [PMID 14534351, 16513158]; PTK2 [PMID 12107073, 15966574, 16513158, 22523284, 23377617, 27488460 and 1 more].
HSPA1B changes the state of PZP [PMID 16513158, 23896426]; S100A2 [PMID 16513158, 17050004, 17239974]; S100A7 [PMID 16513158, 23896426]; S100A8 [PMID 16513158, 17050004]; S100A9 [PMID 16513158, 17050004]; SELENOP [PMID 16513158, 23896426]; SEMG1 [PMID 16513158, 16582407]; SEMG2 [PMID 16513158, 17253189]; SERPINA1 [PMID 16513158, 23896426]; SERPINA3 [PMID 16513158, 23896426]; SERPINA4 [PMID 16513158, 23896426]; SERPINA5 [PMID 16513158, 17253189]; SERPINA6 [PMID 16513158, 23896426]; SERPIND1 [PMID 16513158, 23896426]; SHBG [PMID 16513158, 23896426]; SIVA1 [PMID 16513158, 16683188]; SLC15A1 [PMID 16513158, 21712612]; SLC39A7 [PMID 16513158, 22317921]; SLC5A1 [PMID 16513158, 20073493]; SOD1 [PMID 16513158, 16583143, 17888947, 19325915, 26694608]; SP1 [PMID 16513158, 20073493]; TF [PMID 16513158, 17034863, 23896426]; TNF [PMID 2107032, 8980878, 16513158, 22171008]; TNFAIP3 [PMID 16513158, 21035309]; TP53 [PMID 16513158, 16768444, 16909841, 17327663].
HSPA1B changes the state of TP73 [PMID 16513158, 17170001]; TPI1 [PMID 14534351, 16513158]; TRAF1 [PMID 16513158, 21035309]; TTR [PMID 16513158, 17630783, 23896426]; TUFM [PMID 14534351, 16513158]; VEGFA [PMID 16513158, 16606632]; VTN [PMID 16513158, 23896426]; XPA [PMID 10783332, 15265038, 16513158, 17512921, 28552776].
HSPA1B controls production of Zinc deficiency [PMID 16513158].
HSPA1B has its expression controlled by ESR1 [PMID 14699072]; MYD88; PIK3CA [PMID 20453058]; TGFB1; TLR9.
HSPA1B has its state changed by AQP7 [PMID 11972053, 32406909]; AQP9 [PMID 11972053, 19341753, 32406909]; AS3MT [PMID 28537708, 32406909]; CTSL [PMID 23968587, 32406909]; GSTO1 [PMID 16930657, 32406909]; PNP [PMID 12928150, 19248796, 32406909]; SLCO1B1 [PMID 16479312, 32406909].
HSPA1B is affected by (-)-epigallocatechin 3-gallate [PMID 18851785]; 17beta-estradiol [PMID 12927369, 20106945]; 2,2',4,4',5,5'-hexachlorobiphenyl [PMID 20638727]; 2-hydroxyethyl methacrylate [PMID 30497689]; 2-methylcholine [PMID 21179406]; 4,4'-sulfonyldiphenol [PMID 34186270]; 5-fluorouracil [PMID 15352031]; AM-251 [PMID 16500647]; Arsenic [PMID 16835338, 19654921, 25304211, 32525701]; Arsenic Trioxide [PMID 17530438, 19417148, 23824090, 24356939, 25258189, 27829220]; Bisphenol B [PMID 34186270]; Copper [PMID 24690739, 25167922, 30911355]; Delta(9)-tetrahydrocannabinol [PMID 16039398, 26504004]; Glyphosate [PMID 31295307]; Gold [PMID 28433809]; L-serine [PMID 29098664]; Licochalcone B [PMID 33647349]; N(alpha)-methyl-L-tryptophan [PMID 31054353]; N-acetyl-L-cysteine [PMID 18723479]; N-nitrosodiethylamine [PMID 17942915, 21527772]; Resveratrol [PMID 17956190]; Silver [PMID 26014281, 27131904, 28959546]; Zinc deficiency [PMID 18593933]; acrolein [PMID 32699268]; acrylamide [PMID 32763439, 35032568].
HSPA1B is affected by adefovir pivoxil [PMID 25596134]; alpha-pinene [PMID 32699268]; amphotericin B [PMID 28534445]; antimycin A [PMID 33512557]; aristolochic acid A [PMID 33212167]; arsenite(3-) [PMID 15894712, 16132727, 32406909]; atrazine [PMID 22378314]; benzene [PMID 19162166]; benzene-1,2,4-triol [PMID 17572062]; benzo[a]pyrene [PMID 15034205, 15894712, 20106945, 21632981, 22641617, 24356939 and 1 more]; benzo[a]pyrene diol epoxide I [PMID 20382639]; beta-naphthoflavone [PMID 19737606]; bisphenol A [PMID 24901218, 30903817, 31601247, 34186270, 37611474]; bisphenol F [PMID 34186270]; bortezomib [PMID 15509775, 17895889, 23874968]; cadmium atom [PMID 12653483, 21172416, 24284285, 31738976, 33559965]; cadmium dichloride [PMID 10544156, 12085988, 15081267, 21787611, 22110744, 25596134]; caffeine [PMID 35688186]; cannabidiol [PMID 26504004]; carbonyl cyanide p-trifluoromethoxyphenylhydrazone [PMID 16039398]; celastrol [PMID 17010675]; chelator [PMID 30911355]; chloroacetaldehyde [PMID 25596134]; chloropicrin [PMID 26352163, 28476498]; chloroquine [PMID 17046822].
HSPA1B is affected by cidofovir anhydrous [PMID 25596134]; cinnamaldehyde [PMID 17178418]; cisplatin [PMID 18172885, 19561079, 21858171, 22023808, 25596134, 27392435]; cobalt dichloride [PMID 19320972, 19376846, 24356939]; copper(II) chloride [PMID 17211630]; crocidolite asbestos [PMID 18687144]; cyclophosphamide [PMID 24356939]; cyclosporin A [PMID 20106945, 25596134, 27989131]; deguelin [PMID 33512557]; diazinon [PMID 24356939]; dieldrin [PMID 31068361]; diethyl maleate [PMID 33545341]; dioxygen [PMID 25596134, 26516004]; diquat [PMID 21172416]; disulfiram [PMID 20566472, 24690739]; elesclomol [PMID 18723479]; ethanol [PMID 29432896]; fenpyroximate [PMID 33512557]; formaldehyde [PMID 20655997]; fulvestrant [PMID 31601247]; gedunin [PMID 17010675]; hydrogen peroxide [PMID 12085988, 12414654, 34581912]; ifosfamide [PMID 25596134]; iron dichloride [PMID 35984750]; ivermectin [PMID 32959892].
HSPA1B is affected by leflunomide [PMID 28988120]; menadione [PMID 12414654]; methotrexate [PMID 17400583]; methylisothiazolinone [PMID 31629900]; methylmercury chloride [PMID 24356939, 28001369]; methylparaben [PMID 31745603]; microcystin RR [PMID 19111056]; mono(2-ethylhexyl) phthalate [PMID 24356939]; motexafin gadolinium [PMID 16357179]; nickel dichloride [PMID 17312168]; organoselenium compound [PMID 25167922]; ozone [PMID 32699268]; paracetamol [PMID 11264010, 17202762, 25704631, 33387578]; paraquat [PMID 34097952]; picoxystrobin [PMID 33512557]; piroxicam [PMID 21858171]; poly(ethylene imine) [PMID 28433809]; progesterone [PMID 18037150]; propanil [PMID 24356939]; pyrimidifen [PMID 33512557]; quercetin [PMID 15221776, 17234771, 17349211, 21632981, 35688186]; raloxifene hydrochloride [PMID 14699072]; resorcinol [PMID 22623647]; ribonucleotide; rotenone [PMID 29955902].
HSPA1B is affected by sertraline [PMID 24865413]; sirolimus [PMID 24356939]; sodium arsenite [PMID 10544156, 12085988, 15327774, 16322246, 17682005, 18812580 and 4 more]; sulforaphane [PMID 31838189]; sulindac sulfide [PMID 16184548]; tanespimycin [PMID 31370342]; tebufenpyrad [PMID 33512557]; temozolomide [PMID 31758290]; teprenone [PMID 37307957]; tert-butyl hydroperoxide [PMID 12414654]; testosterone enanthate [PMID 17440010]; thapsigargin [PMID 22378314]; thimerosal [PMID 16870260]; trichostatin A [PMID 28542535]; tunicamycin [PMID 17127020, 22378314, 29453283]; urethane [PMID 28818685]; valproic acid [PMID 21318169, 21427059, 29154799]; vanillin [PMID 17178418]; volatile organic compound [PMID 32699268]; zearalenone [PMID 25424538, 27862621]; zinc acetate [PMID 16357179]; zinc sulfate [PMID 23274768].
HSPA1B is in a complex with G3BP1.